AACS (Homo sapiens): relations recorded in Recon X
The pairs below are inferred automatically from reactions and complexes. Any citations are for those, not for the pair itself.

AACS catalyses a step that follows the step catalysed by AANAT [PMID 7061490, 8661026, 10722724, 10843999, 12623130, 13084583 and 2 more]; ACAT2 [PMID 7061490, 7911016, 9380443, 10843999, 12623130, 15733928 and 2 more]; ACOT12 [PMID 238571, 2901103, 6109001, 7061490, 10843999, 11696000 and 18 more]; ACOT6 [PMID 9153233, 10092594, 10578051, 10817395, 10843999, 10944470 and 6 more]; ACP2 [PMID 3741411, 6884990, 10843999, 10884298, 12239217, 12543708 and 2 more]; ACP3 [PMID 3741411, 6884990, 10843999, 10884298, 12239217, 12543708 and 2 more]; ACP5 [PMID 3741411, 6884990, 10843999, 10884298, 12239217, 12543708 and 2 more]; ACP6 [PMID 3741411, 6884990, 10843999, 10884298, 12239217, 12543708 and 2 more]; ACSBG2 [PMID 12623130, 16868315, 17762044]; ACSL1 [PMID 1531127, 10843999, 12623130, 15292367]; ACSL3 [PMID 1531127, 10843999, 12623130, 15292367]; ACSL4 [PMID 10843999, 12623130, 15292367]; ACSL5 [PMID 1531127, 12623130]; ACSS2 [PMID 10843999, 12623130]; ACY1 [PMID 2006156, 9518469, 10843999, 12623130]; ACY3 [PMID 8252036, 10837925, 10843999, 12623130]; ADK [PMID 12623130]; ADSL [PMID 1302001, 2004782, 12623130]; AGPAT1 [PMID 838734, 7061490, 9212163, 9461603, 10843999, 12623130 and 11 more]; AGPAT2 [PMID 7061490, 9212163, 9461603, 10843999, 12623130, 15367102 and 10 more]; AGPAT4 [PMID 7061490, 9212163, 9461603, 10843999, 12623130, 15367102 and 10 more]; AGPAT5 [PMID 7061490, 9212163, 9461603, 10843999, 12623130, 15367102 and 11 more]; AK1 [PMID 12623130]; AK5 [PMID 9434148, 12623130]; AK7 [PMID 12623130].
AACS catalyses a step that follows the step catalysed by ALDH1A1 [PMID 10843999, 12616643, 12623130]; ALDH1A2 [PMID 10843999, 12616643, 12623130]; ALDH1A3 [PMID 6884990, 10843999, 11579996, 11946484, 12616643, 12623130 and 1 more]; ALDH3A1 [PMID 6884990, 10843999, 11579996, 11946484, 12616643, 12623130 and 1 more]; ALDH3A2 [PMID 10843999, 12616643, 12623130]; ALDH3B1 [PMID 6884990, 10843999, 11579996, 11946484, 12616643, 12623130 and 1 more]; ALDH3B2 [PMID 6884990, 10843999, 11579996, 11946484, 12616643, 12623130 and 1 more]; ALDH7A1 [PMID 10843999, 12616643, 12623130]; ALDH9A1 [PMID 10843999, 12616643, 12623130]; ALPG [PMID 3741411, 6884990, 10843999, 10884298, 12239217, 12543708 and 2 more]; ALPI [PMID 3741411, 6884990, 10843999, 10884298, 12239217, 12543708 and 2 more]; ALPL [PMID 3741411, 6884990, 10843999, 10884298, 12239217, 12543708 and 2 more]; ALPP [PMID 3741411, 6884990, 10843999, 10884298, 12239217, 12543708 and 2 more]; AMDHD2 [PMID 10843999, 12623130]; AOX1 [PMID 131802, 1810251, 7061426, 7150652, 8717435, 16906315]; APRT [PMID 12623130, 14674717, 15196008]; ASNS [PMID 2564390, 2886907, 12623130]; BAAT [PMID 2037576, 7061490, 8034703, 9153233, 10092594, 10578051 and 15 more]; BPNT1 [PMID 10224133, 12623130]; CHAT [PMID 1339386, 7061490, 10843999, 10861222, 12623130, 20102333 and 1 more]; CLYBL [PMID 10843999, 11741334, 12623130, 24334609]; COASY [PMID 7061490, 10843999, 11923312, 11994049, 12623130, 14514684 and 2 more]; CPT1A [PMID 44, 1988962, 3955080, 7061490, 7551818, 7977144 and 43 more]; CPT1B [PMID 44, 1988962, 3955080, 7061490, 7551818, 7977144 and 42 more]; CPT1C [PMID 44, 1988962, 3955080, 7551818, 7977144, 8214594 and 32 more].
AACS catalyses a step that follows the step catalysed by CPT2 [PMID 44, 1528846, 1988962, 3955080, 7551818, 7977144 and 33 more]; DGAT1 [PMID 7061490, 9756920, 10843999, 11481335, 11672446, 12623130 and 4 more]; DGAT2 [PMID 7061490, 9756920, 10843999, 11481335, 11672446, 12623130 and 4 more]; ELOVL4 [PMID 7061490, 10843999, 11138005, 12623130, 15189125, 16036915 and 4 more]; ENPP1 [PMID 1315502, 3741411, 6884990, 10843999, 10884298, 12239217 and 3 more]; FAH [PMID 1998338, 2195095, 5027618, 7061490, 8364576, 11127930 and 4 more]; FAM227B [PMID 448355, 487087, 12623130]; FASN [PMID 2669958, 7061490, 7567999, 9759482, 10843999, 11756679 and 7 more]; GALK1 [PMID 448355, 487087, 12623130]; GMPS [PMID 12623130]; GNPAT [PMID 7061490, 8186247, 9459311, 9536089, 10553003, 10843999 and 3 more]; GNPNAT1 [PMID 7061490, 10843999, 12623130, 18675810, 20102333, 23396451]; GPAT4 [PMID 7061490, 9212163, 9461603, 10843999, 12623130, 15367102 and 12 more]; GPD2 [PMID 1924964, 2009071, 2884217, 7341659, 10843999, 12623130]; HIBCH [PMID 8824301, 10843999, 12623130, 13457352]; HLCS [PMID 12623130]; HMGCR [PMID 1967820, 6833883, 7061490, 10698924, 10843999, 12623130 and 4 more]; HMGCS1 [PMID 1358203, 7061490, 7913309, 10843999, 12623130, 20102333 and 1 more]; HMGCS2 [PMID 1358203, 7893153, 10843999, 12623130]; IDH1 [PMID 1735445, 1988962, 2355017, 6361812, 7892212, 10843999 and 1 more]; IDH2 [PMID 1735445, 1988962, 2355017, 6361812, 7892212, 10843999 and 1 more]; LEFTY1 [PMID 438652, 6173037, 10749848, 10843999, 10884298, 12623130 and 1 more]; MAN2C1 [PMID 7061426, 7150652, 8717435, 16906315]; MOGAT1 [PMID 7061490, 10843999, 12618427, 12623130, 12824082, 14970677 and 3 more]; MOGAT2 [PMID 7061490, 10843999, 12618427, 12623130, 12824082, 14970677 and 3 more].
AACS catalyses a step that follows the step catalysed by NADSYN1 [PMID 12623130]; NME1 [PMID 7061426, 7150652, 8717435, 16906315]; NME2 [PMID 7061426, 7150652, 8717435, 16906315]; NME3 [PMID 7061426, 7150652, 8717435, 16906315]; NME6 [PMID 7061426, 7150652, 8717435, 16906315]; NUDT12 [PMID 3741411, 6884990, 10843999, 10884298, 12239217, 12543708 and 2 more]; NUDT2 [PMID 7767787, 9479504, 12623130]; NUDT5 [PMID 10567213, 10722730, 12623130, 12717453]; OXSM [PMID 9759482, 12623130, 14598172, 18406340]; PAFAH1B1 [PMID 7669037, 8028668, 8955149, 10843999, 12623130]; PAFAH1B2 [PMID 7669037, 8028668, 8955149, 10843999, 12623130]; PAFAH1B3 [PMID 7669037, 8028668, 8955149, 10843999, 12623130]; PAFAH2 [PMID 7669037, 8028668, 8955149, 10843999, 12623130]; PDE10A [PMID 8884271, 9210593, 9419816, 10725373, 10872825, 10906126 and 14 more]; PDE11A [PMID 8884271, 9210593, 9419816, 10725373, 10872825, 10906126 and 14 more]; PDE1B [PMID 8884271, 9210593, 9419816, 10725373, 10872825, 10906126 and 14 more]; PDE1C [PMID 8884271, 9210593, 9419816, 10725373, 10872825, 10906126 and 14 more]; PDE3A [PMID 8884271, 9210593, 9419816, 10725373, 10872825, 10906126 and 14 more]; PDE4A [PMID 8884271, 9210593, 9419816, 10725373, 10872825, 10906126 and 14 more]; PDE4B [PMID 8884271, 9210593, 9419816, 10725373, 10872825, 10906126 and 14 more]; PDE4D [PMID 8884271, 9210593, 9419816, 10725373, 10872825, 10906126 and 14 more]; PDE7B [PMID 8884271, 9210593, 9419816, 10725373, 10872825, 10906126 and 14 more]; PDE8B [PMID 8884271, 9210593, 9419816, 10725373, 10872825, 10906126 and 14 more]; PIGL [PMID 10085243, 10843999, 12623130, 14742432]; PIGW [PMID 7061490, 10843999, 12623130, 14517336, 20102333, 23396451].
AACS catalyses a step that follows the step catalysed by PPCS [PMID 12623130]; PRPS1 [PMID 12623130]; PRPS2 [PMID 12623130]; PYCR1 [PMID 438652, 6173037, 10749848, 10843999, 10884298, 12623130 and 1 more]; PYCR2 [PMID 438652, 6173037, 10749848, 10843999, 10884298, 12623130 and 1 more]; PYCR3 [PMID 438652, 6173037, 10749848, 10843999, 10884298, 12623130 and 1 more]; SAT1 [PMID 1985966, 7061490, 7873553, 8360194, 10843999, 12623130 and 4 more]; SAT2 [PMID 10843999, 12623130, 12803540]; SEPHS1 [PMID 6461656, 8811175, 12623130]; SLC16A7 [PMID 7835905, 8476015, 9425115, 9508842, 9649795, 9786900 and 5 more]; SLC25A16 [PMID 10843999, 12623130, 14598172]; SLC27A2 [PMID 10843999, 11591435, 12623130, 16357361, 16868315, 17495600 and 1 more]; SLC27A3 [PMID 12623130, 16357361, 16868315, 17495600, 17901542]; SLC27A4 [PMID 9, 2009, 10518211, 12623130, 12856180, 16357361 and 4 more]; SLC27A5 [PMID 12623130, 16357361, 16868315, 17495600, 17901542]; SLC27A6 [PMID 12623130, 16357361, 16868315, 17495600, 17901542]; SLC2A1 [PMID 1701966, 2182619, 3103217, 3399500, 3839598, 7061426 and 8 more]; SLC2A2 [PMID 1701966, 2182619, 3103217, 3399500, 3839598, 7061426 and 8 more]; SLC2A3 [PMID 1701966, 2182619, 3103217, 3399500, 3839598, 7061426 and 8 more]; SLC33A1 [PMID 10843999, 12623130]; SLC5A9 [PMID 7061426, 7150652, 8717435, 12748858, 15607332, 16906315]; SLC7A6 [PMID 12623130, 12739169]; SLC7A9 [PMID 10843999, 12623130, 12739169]; SOAT1 [PMID 7061490, 8049197, 8407899, 9020103, 9756920, 9857049 and 9 more]; SOAT2 [PMID 7061490, 8049197, 8407899, 9756920, 10438503, 10843999 and 6 more].
AACS catalyses a step that follows the step catalysed by SPTLC1 [PMID 7061490, 9363775, 10722674, 10843999, 12623130, 17023427 and 12 more]; SPTLC2 [PMID 7061490, 9363775, 10722674, 10843999, 12623130, 17023427 and 12 more].
AACS catalyses a step that precedes the step catalysed by AANAT [PMID 8661026, 10843999, 12623130]; ACACA [PMID 10843999, 12623130]; ACACB [PMID 10843999, 12623130]; ACAT2 [PMID 10843999, 12623130, 15733928]; ACLY [PMID 2295639, 12623130]; ACOT12 [PMID 238571, 2901103, 10843999, 12623130, 14086739]; ACOT6 [PMID 9153233, 10092594, 10578051, 10817395, 10944470, 11013297 and 5 more]; ACP2 [PMID 3741411, 6884990, 10884298, 12239217, 12543708, 12623130 and 1 more]; ACP3 [PMID 3741411, 6884990, 10884298, 12239217, 12543708, 12623130 and 1 more]; ACP5 [PMID 3741411, 6884990, 10884298, 12239217, 12543708, 12623130 and 1 more]; ACP6 [PMID 3741411, 6884990, 10884298, 12239217, 12543708, 12623130 and 1 more]; ACSBG2 [PMID 12623130, 16868315, 17762044]; ACSL1 [PMID 1531127, 10843999, 12623130, 15292367]; ACSL3 [PMID 1531127, 10843999, 12623130, 15292367]; ACSL4 [PMID 10843999, 12623130, 15292367]; ACSL5 [PMID 1531127, 12623130]; ACSS2 [PMID 10843999, 12623130]; AK1 [PMID 10843999, 12623130]; AK5 [PMID 9434148, 10215863, 10843999, 12623130]; AK7 [PMID 10843999, 12623130]; ALDH1A3 [PMID 6884990, 10843999, 11579996, 11946484, 12623130, 12810727]; ALDH3A1 [PMID 6884990, 10843999, 11579996, 11946484, 12623130, 12810727]; ALDH3B1 [PMID 6884990, 10843999, 11579996, 11946484, 12623130, 12810727]; ALDH3B2 [PMID 6884990, 10843999, 11579996, 11946484, 12623130, 12810727]; ALPG [PMID 3741411, 6884990, 10884298, 12239217, 12543708, 12623130 and 1 more].
AACS catalyses a step that precedes the step catalysed by ALPI [PMID 3741411, 6884990, 10884298, 12239217, 12543708, 12623130 and 1 more]; ALPL [PMID 3741411, 6884990, 10884298, 12239217, 12543708, 12623130 and 1 more]; ALPP [PMID 3741411, 6884990, 10884298, 12239217, 12543708, 12623130 and 1 more]; AMPD1 [PMID 1400401, 1429593, 2345176, 7061490, 9857047, 10843999 and 3 more]; AMPD2 [PMID 1400401, 1429593, 2345176, 7061490, 7646062, 9857047 and 5 more]; AMPD3 [PMID 1400401, 1429593, 2345176, 7061490, 9857047, 10843999 and 3 more]; AOX1 [PMID 131802, 1810251, 7061426, 7150652, 8717435, 16906315]; BAAT [PMID 9153233, 10092594, 10578051, 10817395, 10843999, 10884298 and 8 more]; CHAT [PMID 10843999, 10861222, 12623130]; CPT1A [PMID 44, 3955080, 7551818, 7977144, 8214594, 8491807 and 31 more]; CPT1B [PMID 44, 3955080, 7551818, 7977144, 8214594, 8491807 and 31 more]; CPT1C [PMID 44, 3955080, 7551818, 7977144, 8214594, 8491807 and 31 more]; CPT2 [PMID 44, 3955080, 7551818, 7977144, 8214594, 8491807 and 31 more]; ENPP1 [PMID 3741411, 6884990, 10884298, 12239217, 12543708, 12623130 and 1 more]; FASN [PMID 2669958, 9759482, 10843999, 11756679, 12623130, 14598172 and 2 more]; GLYCTK [PMID 4561013, 12623130, 12815048]; GNPNAT1 [PMID 10843999, 12623130]; GPD2 [PMID 1924964, 2009071, 2884217, 7341659, 10843999, 12623130]; HMGCS1 [PMID 1358203, 7061490, 7913309, 10843999, 12623130, 20102333 and 1 more]; HMGCS2 [PMID 1358203, 7893153, 10843999, 12623130]; IDH1 [PMID 1735445, 1988962, 2355017, 6361812, 7892212, 12623130]; IDH2 [PMID 1735445, 1988962, 2355017, 6361812, 7892212, 12623130]; LEFTY1 [PMID 438652, 6173037, 10749848, 10843999, 10884298, 12623130 and 1 more]; MPI [PMID 7061426, 7150652, 8717435, 16906315]; NANS [PMID 7061426, 7150652, 8717435, 10749855, 16906315].
AACS catalyses a step that precedes the step catalysed by NME1 [PMID 7061426, 7150652, 8717435, 16906315]; NME2 [PMID 7061426, 7150652, 8717435, 16906315]; NME3 [PMID 7061426, 7150652, 8717435, 16906315]; NME6 [PMID 7061426, 7150652, 8717435, 16906315]; NT5C2 [PMID 10843999, 11133996, 12623130]; NUDT12 [PMID 3741411, 6884990, 10884298, 12239217, 12543708, 12623130 and 1 more]; OXSM [PMID 9759482, 10843999, 12623130, 14598172, 18406340]; PGM2 [PMID 7061426, 7150652, 8717435, 16906315]; PMM1 [PMID 7061426, 7150652, 8717435, 16906315]; PRPS1 [PMID 10843999, 12623130]; PRPS2 [PMID 10843999, 12623130]; PYCR1 [PMID 438652, 6173037, 10749848, 10843999, 10884298, 12623130 and 1 more]; PYCR2 [PMID 438652, 6173037, 10749848, 10843999, 10884298, 12623130 and 1 more]; PYCR3 [PMID 438652, 6173037, 10749848, 10843999, 10884298, 12623130 and 1 more]; SAT1 [PMID 10843999, 12623130, 12803540]; SAT2 [PMID 10843999, 12623130, 12803540]; SLC16A7 [PMID 7835905, 8476015, 9425115, 9508842, 9649795, 9786900 and 5 more]; SLC25A16 [PMID 12623130, 14598172]; SLC27A2 [PMID 10843999, 11591435, 12623130, 16357361, 16868315, 17495600 and 1 more]; SLC27A3 [PMID 12623130, 16357361, 16868315, 17495600, 17901542]; SLC27A4 [PMID 9, 2009, 10518211, 12623130, 12856180, 16357361 and 4 more]; SLC27A5 [PMID 12623130, 16357361, 16868315, 17495600, 17901542]; SLC27A6 [PMID 12623130, 16357361, 16868315, 17495600, 17901542]; SLC33A1 [PMID 10843999, 12623130, 12739170]; SLC7A6 [PMID 12623130, 12739169].
AACS catalyses a step that precedes the step catalysed by SLC7A9 [PMID 12623130, 12739169].
AACS controls consumption of D-mannose [PMID 7061426, 7150652, 8717435, 16906315]; ITP(3-) [PMID 7061426, 7150652, 8717435, 16906315]; acetate [PMID 10843999, 12623130]; acetoacetate [PMID 7061490, 12623130, 20102333, 23396451]; acetoacetyl-CoA(4-) [PMID 12623130]; adenosine 5'-monophosphate [PMID 12623130]; coenzyme A(4-) [PMID 7061490, 10843999, 12623130, 20102333, 23396451]; propionate [PMID 10843999, 12623130].
AACS controls production of D-mannose 6-phosphate [PMID 7061426, 7150652, 8717435, 16906315]; IDP(3-) [PMID 7061426, 7150652, 8717435, 16906315]; acetoacetate [PMID 12623130]; acetoacetyl-CoA(4-) [PMID 7061490, 12623130, 20102333, 23396451]; acetyl-CoA(4-) [PMID 10843999, 12623130]; adenosine 5'-monophosphate [PMID 10843999, 12623130]; coenzyme A(4-) [PMID 12623130]; propionyl-CoA(4-) [PMID 10843999, 12623130].